AMP biosynthesis via de novo pathway in Thermosynechococcus vestitus (strain NIES-2133 / IAM M-273 / BP-1)

Class: Purine metabolism

Sub-pathway: AMP from IMP
Step 1 of 2: Adenylosuccinate synthetase, gene purA (tll0531), UniProt Q8DLG2, EC 6.3.4.4
  IMP + L-aspartate + GTP = N(6)-(1,2-dicarboxyethyl)-AMP + GDP + phosphate + 2 H(+) [RHEA:15753]
  Cofactors: Mg(2+)
  Location: Cytoplasm
  Function: Plays an important role in the de novo pathway of purine nucleotide biosynthesis. Catalyzes the first committed step in the biosynthesis of AMP from IMP.
  Evidence for the pathway: by sequence model
